MNXR204083: reaction in the MetaNetX namespace

Reaction: CDP-choline (MNXM1103046) + 1-alkyl 2-acylglycerol (MNXM1563900) = CMP (MNXM1103302) + 1-alkyl 2-acylglycerol 3-phosphocholine (MNXM1563901) + H2O (WATER)
Not balanced or not checked.
Compounds:
- CDP-choline (MNXM1103046; chebi:58779), C14H25N4O11P2, charge -1, SMILES C[N+](C)(C)CCOP(=O)([O-])OP(=O)([O-])OC[C@H]1O[C@@H](N2C=CC(N)=NC2=O)[C@H](O)[C@@H]1O
- 1-alkyl 2-acylglycerol (MNXM1563900; vmhM:ak2g_hs), C4H6O4*2, charge 0, SMILES [*]OC[C@H](CO)OC([*])=O
- CMP (MNXM1103302; chebi:60377), C9H12N3O8P, charge -2, SMILES NC1=NC(=O)N([C@@H]2O[C@H](COP(=O)([O-])[O-])[C@@H](O)[C@H]2O)C=C1
- 1-alkyl 2-acylglycerol 3-phosphocholine (MNXM1563901; vmhM:ak2gchol_hs), C9H19NO7P*2, charge 1, SMILES [*]OC[C@H](COP(=O)(O)OCC[N+](C)(C)C)OC([*])=O
- H2O (WATER; mnx:WATER), H2O, charge 0, SMILES [H]O[H]

The same reaction in each source database:
- VMH AAGPT: CDPcholine + 1-alkyl 2-acylglycerol => h + Water + CMP + 1-alkyl 2-acylglycerol 3-phosphocholine
- VMH AGLPC: 1-alkyl 2-acylglycerol + CDPcholine => Water + h + 1-alkyl 2-acylglycerol 3-phosphocholine + CMP
